MYL3 (myosin, light chain 3, alkali; ventricular, skeletal, slow)
Signalling relations curated in SPIKE. Organism: Homo sapiens.

- Member of: ELC (muscle) (family)